Curated chemical-gene interactions, Comparative Toxicogenomics Database
Organism: Rattus norvegicus

The compound results in decreased expression of protein:
- Aoc1 (PMID 1644166)

Interactions in context:
- [COL2A1 protein co-treated with Freund's Adjuvant] results in decreased abundance of the compound (PMID 24709313)
- the compound inhibits the reaction [Pentanoic Acids results in increased expression of EIF3B protein] (PMID 22555848)
- GAST protein results in increased abundance of the compound (PMID 1644166)
- [ODC1 protein results in increased chemical synthesis of Polyamines] which results in increased abundance of the compound (PMID 20805360)
- [[Ornithine Decarboxylase Inhibitors results in decreased activity of ODC1 protein] which results in decreased chemical synthesis of Polyamines] which results in decreased abundance of the compound (PMID 20805360)
- [Pentanoic Acids results in decreased activity of ODC1 protein] which results in decreased abundance of the compound (PMID 22555848)
- the compound inhibits the reaction [Pentanoic Acids affects the localization of TIA1 protein] (PMID 22555848)
- the compound inhibits the reaction [Eflornithine results in increased expression of TP53 mRNA] (PMID 11502571)

Effects on cell and tissue processes:
- [Acetaminophen affects amino acid biosynthetic process] which affects the abundance of the compound, in Plasma (PMID 32479839)
- [bromobenzene affects amino acid biosynthetic process] which results in increased abundance of the compound, in Plasma (PMID 32479839)
- the compound inhibits the reaction [[Magnesium co-treated with Calcium] results in increased apoptotic DNA fragmentation], in Liver, Cell Nucleus (PMID 1649056)
- the compound results in decreased apoptotic process, in Myocytes, Cardiac, Cells, Cultured (PMID 17606387)
- the compound results in increased apoptotic process, in Brain, Microglia, Cells, Cultured (PMID 16019149)
- the compound inhibits the reaction [ifenprodil inhibits the reaction [N-Methylaspartate results in decreased retina layer formation]], in Retina (PMID 31892740)
- the compound inhibits the reaction [nafamostat inhibits the reaction [N-Methylaspartate results in decreased retina layer formation]], in Retina (PMID 31892740)
- the compound inhibits the reaction [ifenprodil inhibits the reaction [N-Methylaspartate results in decreased retina morphogenesis in camera-type eye]], in Retina (PMID 31892740)
- the compound inhibits the reaction [nafamostat inhibits the reaction [N-Methylaspartate results in decreased retina morphogenesis in camera-type eye]], in Retina (PMID 31892740)
- [colistinmethanesulfonic acid affects spermidine metabolic process] which results in increased abundance of the compound, in Liver (PMID 35189178)
- [Genistein affects spermidine metabolic process] which results in decreased abundance of the compound, in Plasma (PMID 39954026)
- [Indomethacin affects spermidine metabolic process] which results in decreased abundance of the compound, in Urine (PMID 36868495)

Compound: Spermidine (MeSH D013095)
